MNXR175504: H2SOXIREDPYRO-RXN.c

Reaction: H2 (MNXM1108018) + elemental sulfur (MNXM2820) = hydrogen sulfide (MNXM1366460)
Not balanced or not checked.
Compounds:
- H2 (MNXM1108018; chebi:18276), H2, charge 0, SMILES [H][H]
- elemental sulfur (MNXM2820; chebi:33403)
- hydrogen sulfide (MNXM1366460; chebi:29919), HS, charge -1, SMILES [H][S-]
EC numbers: 1.97.1.3 (Transferred entry: 1.12.98.4)

The same reaction in each source database:
- ModelSEED rxn19879 (H2SOXIREDPYRO-RXN.c): H2 + Elemental-Sulfur = H2S
- ModelSEED rxn19880 (H2SOXIREDPYRO-RXN.e): H2 + Elemental-Sulfur = H2S
